SynGO synapse annotation of Ap2b1
Organism: Rattus norvegicus
Type: Gene Ontology causal activity model
Rationale: Figure 4: Confocal imaging of hippocampal neuronal cultures with co-staining for Homer1c-mCherry and β2-adaptin-GFP (AP2B1) show this protein is localized at the postsynapse. Figure 5: time-lapse experiments on neurons co-expressing Homer1c and fluorophore-tagged AP2B1 showed high association with PSDs. Figure 6: to dissect the spatial organization of endocytic proteins relative to the clathrin structure at the endocytic zone (EZ), authors used two-color single-molecule localization microscopy (SMLM). Halo-CLCa co-transfected with GFP-tagged AP2B1 showed that it was often distributed in smaller patches around and sometimes within the EZ marked by CLCa.. Experimental description: M&M: "Hippocampal cultures were prepared from brain of embryonic day 18 (E18) Wistar rats (both genders) as described before (Scheefhals et al., 2019)" FKBP-β2-adaptin-GFP (Wood et al., 2017) was a gift from Stephen Royle.

Annotated activities:
1. activity of Ap2b1 [cell-based assay, confocal microscopy, over expression analysis, super-resolution microscopy: PMID 35072626]
   occurs in: postsynaptic endocytic zone (part of hippocampal formation) [PMID 35072626]

Gene products: Ap2b1